Relations of Homo sapiens SPINK4 in Comparative Toxicogenomics Database, through Pathway Commons

SPINK4 is affected by 17beta-estradiol [PMID 25321415]; 5-fluorouracil [PMID 16584549]; Zinc deficiency [PMID 15984569]; bisphenol A [PMID 25181051, 31715268]; butanal [PMID 30002397]; heptanal [PMID 30002397]; hexanal [PMID 30002397]; hydroquinone [PMID 31256213]; malathion [PMID 37047231]; nonanal [PMID 30002397]; octanal [PMID 30002397]; pentanal [PMID 30002397]; propanal [PMID 30002397].